MNXR178700: TRANS-RXNAVI-26408.ce.brachyexp.CPD-8477_CPD-8477

Reaction: (6Z)-octadecenoate (MNXM732329) [side 1] = (6Z)-octadecenoate (MNXM732329) [side 2]
Mass and charge balanced. Transport between compartments.
Compounds:
- (6Z)-octadecenoate (MNXM732329; chebi:32375), C18H33O2, charge -1, SMILES CCCCCCCCCCC/C=C\CCCCC(=O)[O-]

The same reaction in each source database:
- ModelSEED rxn29360 (TRANS-RXNAVI-26408.ce.brachyexp.CPD-8477_CPD-8477): Petroselinic acid [outside] = Petroselinic acid [inside]
